# Cytochrome P450 3A7 (CYP3A7, UniProt P24462)

Organism: Homo sapiens
Cofactors: Heme
EC: 1.14.14.1

## Function
Cytochromes P450 are a group of heme-thiolate monooxygenases. In liver microsomes, this enzyme is involved in an NADPH-dependent electron transport pathway. It oxidizes a variety of structurally unrelated compounds, including steroids, fatty acids, and xenobiotics.

## Reactions catalysed
Cyclophosphamide + Oxygen + Water => Chloroacetaldehyde + 3-Dechloroethylifosfamide + Hydrogen peroxide
4-Hydroxycyclophosphamide + NAD => 4-Ketocyclophosphamide + NADH
Methadone => 2-ethyl-1,5-dimethyl-3,3-diphenylpyrrolinium (EDDP)
2-ethyl-1,5-dimethyl-3,3-diphenylpyrrolinium (EDDP) + Oxygen + NADH => 2-Ethyl-5-methyl-3,3-diphenyl-1-pyrroline + Water + Formaldehyde + NAD
Levomethadyl Acetate + Oxygen + NADH => nor-Levomethadyl acetate + Formaldehyde + NAD + Water
nor-Levomethadyl acetate + Oxygen + NADH => dinor-Levomethadyl acetate + Formaldehyde + NAD + Water
Citalopram + Oxygen + NADH => N-Desmethylcitalopram + Water + Formaldehyde + NAD
Carbamazepine + Oxygen + NADH + Hydrogen Ion => Carbamazepine-10,11-epoxide + Water + NAD
Carbamazepine + Oxygen + NADPH + Hydrogen Ion => 3-Hydroxycarbamazepine + Water + NADPH
2-Hydroxycarbamazepine => 2-Hydroxyiminostilbene
Hydroxyphenytoin + Oxygen + NADPH + Hydrogen Ion => Phenytoin catechol + Water + NADP